RAF1 (SGD:S000029674)
Organism: Saccharomyces cerevisiae S288C
Type: Gene Ontology causal activity model

Annotated activities:
- RAF1 acts in plasmid partitioning [direct assay: PMID 28472368]
- RAF1 acts in plasmid maintenance [mutant phenotype: PMID 2832156]
- RAF1 has protein binding; input REP2 [physical interaction: PMID 28472368]
- RAF1 has protein binding; input REP1 [physical interaction: PMID 28472368]
Other statements:
- RAF1 (located in nucleus) [curator inference: PMID 2832156]